Organism: Pseudomonas aeruginosa PAO1
Source: PAMDB

## Reactions of these enzymes among the pathway's metabolites
1. dGDP + Adenosine triphosphate => Adenosine diphosphate + dGTP + ADP; enzyme: Nucleoside diphosphate kinase (ndk)

## Proteins
Adenylate kinase (adk, PA3686); Adenylosuccinate synthetase (purA, PA4938); ATP synthase epsilon chain (atpC, PA5553); ATP synthase gamma chain (atpG, PA5555); ATP synthase subunit a (atpB, PA5560); ATP synthase subunit alpha (atpA, PA5556); ATP synthase subunit b (atpF, PA5558); ATP synthase subunit beta (atpD, PA5554); ATP synthase subunit c (atpE, PA5559); ATP synthase subunit delta (atpH, PA5557); Bifunctional purine biosynthesis protein purH (purH, PA4854); Phosphoribosylglycinamide formyltransferase 2 (purT, PA3751); GMP synthase [glutamine-hydrolyzing] (guaA, PA3769); Nucleoside diphosphate kinase (ndk, PA3807); Phosphoribosylaminoimidazole-succinocarboxamide synthase (purC, PA1013); Phosphoribosylformylglycinamidine cyclo-ligase (purM, PA0945)

## Metabolites
5'-Phosphoribosyl-N-formylglycinamide; Adenosine diphosphate; Guanosine monophosphate; Phosphate; dGTP; Inosinic acid; NADH; dADP; AICAR; Xanthylic acid; L-Aspartic acid; Water; Pyrophosphate; Phosphoribosyl pyrophosphate; 2-(Formamido)-N1-(5-phospho-D-ribosyl)acetamidine; 5-amino-1-(5-phospho-D-ribosyl)imidazole-4-carboxylate; Adenosine monophosphate; Hydrogen Ion; Adenosine triphosphate; Hydrogen carbonate; L-Glutamine; SAICAR; NAD; dGDP; 10-Formyltetrahydrofolate; Glycine; N5-Carboxyaminoimidazole ribonucleotide; Fumaric acid; 5-Phosphoribosylamine; Formic acid; Guanosine diphosphate; L-Glutamic acid; 5-Aminoimidazole ribonucleotide; Guanosine triphosphate

Pathway: purine nucleotides de novo biosynthesis 1435709748